# ATP6V1A
Organism: Homo sapiens

Complexes listed under this subunit:
HT_DM_Cluster54: ATP6V1C1, ATP6V1E1, ATP6V1A, ATP6V1C2, ATP6V1E2, BBLN, ATP6V1H, ATP6V1D [Compleat; PMID 22036573]
proton-transporting two-sector ATPase complex: ATP6V1C1, ATP6V1E1, ATP6V1A, ATP6AP1, ATP6V1F [Compleat; PMID 8250920, 8733135, 8581736, 8463241]
HT_SC_Cluster32: ATP6V1G1, ATP6V1G2, ATP6V1B1, ATP6V1B2, ATP6V1C1, ATP6V1E1, ATP6V1A, FADD, ATP6V1F, ATP6V1C2, ATP6V1E2, ATP6V1G3, ATP6V1H, ATP6V1D [Compleat]
ATP6V0E1, ATP6V1G1 x3, ATP6AP2, ATP6V1B2 x3, ATP6V0C x9, ATP6V1E1 x3, ATP6V1A x3, ATP6V0D1, ATP6AP1, ATP6V1F, RNASEK, ATP6V0A1, ATP6V0B, ATP6V1D [PDB; PDB:9cf8, PDB:9cfc]
V-ATPase: ATP6V0E1, ATP6AP2, ATP6V1G2, ATP6V1B1, ATP6V1C1, ATP6V0C, ATP6V1A, TCIRG1, ATP6AP1, ATP6V1F, RNASEK, ATP6V0D2, ATP6V1E2, ATP6V0B, ATP6V1H, ATP6V0A2, ATP6V1D [SIGNOR]
A0A1B0GVW0, ATP6V0E1, ATP6V1G1 x3, ATP6V1B2 x3, ATP6V1C1, ATP6V0C x9, ATP6V1E1 x3, ATP6V1A x3, ATP6V0D1, ATP6AP1, ATP6V1F, RNASEK, ATP6V0B, ATP6V0A4, ATP6V1H, ATP6V1D [PDB; PDB:7unf]
Vacuolar proton translocating ATPase complex, ATP6V0A3 variant: ATP6AP2, ATP6V0C x9, ATP6V1A x3, TCIRG1, ATP6AP1, ATP6V1F, RNASEK, ATP6V0B, ATP6V1H, ATP6V1D [ComplexPortal; PMID 33065002, 14755292, 32001091; PDB:6WLW]
Vacuolar proton translocating ATPase complex, ATP6V0A1 variant: ATP6AP2, ATP6V0C x9, ATP6V1A x3, ATP6AP1, ATP6V1F, RNASEK, ATP6V0A1, ATP6V0B, ATP6V1H, ATP6V1D [ComplexPortal; PMID 33065002, 14755292, 32001091; PDB:6WLW]
Vacuolar proton translocating ATPase complex, ATP6V0A4 variant: ATP6AP2, ATP6V0C x9, ATP6V1A x3, ATP6AP1, ATP6V1F, RNASEK, ATP6V0B, ATP6V0A4, ATP6V1H, ATP6V1D [ComplexPortal; PMID 33065002, 14755292, 32001091; PDB:6WLW]
Vacuolar proton translocating ATPase complex, ATP6V0A2 variant: ATP6AP2, ATP6V0C x9, ATP6V1A x3, ATP6AP1, ATP6V1F, RNASEK, ATP6V0B, ATP6V1H, ATP6V0A2, ATP6V1D [ComplexPortal; PMID 33065002, 14755292, 32001091; PDB:6WLW]